ZNF615: pathway-derived functional interactions
Reactome functional interaction network. Organism: Homo sapiens.

ZNF615 is acted on by [expression control] YY1.